Valanimycin Synthesis degradation pathway (EAWAG Biocatalysis/Biodegradation Database)

Valanimycin, an antibiotic with antitumor activity, is produced by Streptomyces viridifaciens MG456-hF10. This molecule contains an azoxy group and is being studied to learn more about the synthesis of naturally occurring azoxy compounds (Tao et al., 2003.
Valanimycin is synthesized by condensation of L-serine with isobutylhydroxylamine; the latter compound is produced from L-valine via isobutylamine. A key step in the synthesis pathway, the oxidation of isobutylamine to isobutylhydroxylamine, is catalysed by a two-component flavin monooxygenase. The two components are isobutylamine N-hydroxylase and NAD(P)H:FAD oxidoreductase. The second component is required to provide reduced flavin cofactor since isobutylamine N-hydroxylase is unable to reduce FAD or FMN on its own. Purification of isobutylamine N-hydroxylase from Streptomyces viridifaciens has been reported (Parry et al., 1997). The exact mechanism of N-N bond formation is not very clear. However, Tao et al. (2003) have proposed 2 possible mechanisms for the incorporation of L-serine.
Organisms known to start this pathway: Streptomyces viridifaciens MG456-hF10.

Reactions in order from the starting compound:
1. L-Valine (CC(C)[C@H]([NH3+])C([O-])=O) + H+ => Isobutylamine (CC(C)C[NH3+]) + CO2; catalysed by valine decarboxylase (EC 4.1.1.14); rule bt0051: 2- or 3- substituted Carboxylate to RH + CO2; reference: Tao T, Alemany LB, Parry RJ. Org Lett (2003) 5(8): 1213-5.
2. L-Serine ([NH3+][C@@H](CO)C([O-])=O) + Isobutylhydroxylamine (CC(C)CNO) + [O] => Valanimycin (CC(C)C\[N+]([O-])=N\C(=C)C([O-])=O) + 2H2O + 2H+ + 2e-; catalysed by no enzyme named; reference: Tao T, Alemany LB, Parry RJ. Org Lett (2003) 5(8): 1213-5.
3. Isobutylamine (CC(C)C[NH3+]) + NADPH + O2 => Isobutylhydroxylamine (CC(C)CNO) + NADP+ + H2O; catalysed by isobutylamine N-hydroxylase (EC 1.14.13.-); reference: Parry RJ, Li W. Arch Biochem Biophys (1997) 339(1): 47-54.

Text map:
                              Valanimycin
                 Streptomyces viridifaciens MG456-hF10
                                   ^
                                   |
                                   |
                                   ^  A
          +-----L-Serine---------->|
          |                        |
          |                        |
          |              Isobutylhydroxylamine
          |                        ^
          |                        |
          |                        |  isobutylamine N-hydroxylase
          |                        |
          |                        |
          |                  Isobutylamine
          |                        ^
          |                        |
          |                        |  valine decarboxylase
          |                        |
          |                        |
          |                     L-Valine
          |                        ^
          |                        |
          |                        |
          |                        |
          |                        |
          |                        |
     Intermediary             Intermediary
      Metabolism               Metabolism
        (KEGG)                   (KEGG)